Reaction catalysed:
- formation of a linear isomalto/malto-polysaccharide from linear malto-oligosaccharides

This is EC 2.4.1.394, 4,6-alpha-glucanotransferase (linear substrates/linear products).
Class: Transferases (EC 2.-.-.-) > Glycosyltransferases (EC 2.4.-.-) > Hexosyltransferases (EC 2.4.1.-)
Comments:
- The enzyme, originally discovered in lactic acid bacteria but later found in other organisms, is similar to EC 2.4.1.395 yet is not able to act on sucrose.
- The enzyme, which belongs to the glycoside hydrolase 70 (GH70) family, possesses both hydrolase and transglycosylase activities, cleaving alpha(1->4) linkages from the non-reducing end of linear maltooligosaccharides and synthesizing linear alpha(1->6)-glucan chains.
- It also possesses an endo-alpha(1->4)-glycosidase activity.
- Due to its narrow binding groove, it is not able to act on branched substrates. cf. EC 2.4.1.396.
